Organism: Saccharomyces cerevisiae S288C
Source: Gene Ontology annotations (SGD)

Activated targets (7):
- ERG11 (S000001049), sterol 14-demethylase: target of positive regulation of transcription by RNA polymerase II, genetic interaction, during or as part of positive regulation of filamentous growth of a population of unicellular organisms in response to starvation, PMID 26448198
- NCP1 (S000001084), NADPH--hemoprotein reductase: target of positive regulation of transcription by RNA polymerase II, genetic interaction, during or as part of positive regulation of filamentous growth of a population of unicellular organisms in response to starvation, PMID 26448198
- FLO11 (S000001458), Flo11p: target of positive regulation of transcription by RNA polymerase II, genetic interaction, during or as part of positive regulation of filamentous growth of a population of unicellular organisms in response to starvation, PMID 26448198; target of positive regulation of transcription by RNA polymerase II, mutant phenotype, during or as part of positive regulation of filamentous growth of a population of unicellular organisms in response to starvation, PMID 26448198
- PRR2 (S000002373), serine/threonine protein kinase PRR2: target of positive regulation of transcription by RNA polymerase II, genetic interaction, during or as part of positive regulation of filamentous growth of a population of unicellular organisms in response to starvation, PMID 26448198; target of positive regulation of transcription by RNA polymerase II, mutant phenotype, during or as part of positive regulation of filamentous growth of a population of unicellular organisms in response to starvation, PMID 26448198
- FHN1 (S000003363), Fhn1p: target of positive regulation of transcription by RNA polymerase II, genetic interaction, during or as part of positive regulation of filamentous growth of a population of unicellular organisms in response to starvation, PMID 26448198; target of positive regulation of transcription by RNA polymerase II, mutant phenotype, during or as part of positive regulation of filamentous growth of a population of unicellular organisms in response to starvation, PMID 26448198
- ERG3 (S000004046), C-5 sterol desaturase: target of positive regulation of transcription by RNA polymerase II, genetic interaction, during or as part of positive regulation of filamentous growth of a population of unicellular organisms in response to starvation, PMID 26448198
- NPR1 (S000005127), serine/threonine protein kinase NPR1: target of positive regulation of transcription by RNA polymerase II, genetic interaction, during or as part of positive regulation of filamentous growth of a population of unicellular organisms in response to starvation, PMID 26448198; target of positive regulation of transcription by RNA polymerase II, mutant phenotype, during or as part of positive regulation of filamentous growth of a population of unicellular organisms in response to starvation, PMID 26448198

Regulon: ECM22 regulon
Regulator gene: S000004218, Ecm22p
